Operon: Cytochrome bd Terminal Oxidase appCBXA (SMP0002155, PW002214)

Organism: Escherichia coli
Category: Protein Pathway / Gene Regulatory; Stress-Activated Signaling; Cellular Response

Reactions and transport
1. RNA polymerase sigma 70 (rpoC, rpoB, rpoA, rpoD) => RNA polymerase sigma 70 (rpoC, rpoB, rpoA, rpoD) (the change is not specified)
2. RNA polymerase sigma 70 (rpoC, rpoB, rpoA, rpoD) => Promoter + RNA polymerase sigma 70 (rpoC, rpoB, rpoA, rpoD)

Proteins
DNA-directed RNA polymerase subunit beta (rpoB, P0A8V2); DNA-directed RNA polymerase subunit beta' (rpoC, P0A8T7); RNA polymerase, sigma 70 (sigma D) factor (rpoD, P00579); DNA-directed RNA polymerase subunit alpha (rpoA, P0A7Z4)

Summary
The appCBXA operon in E. coli contains four genes that encode for cytochrome bd-II subunits, as well as an acid phosphatase. The operon is activated in situations with low oxygen by the binding of RNA polymerase sigma factor RpoS. This sigma factor allows RNA polymerase to bind, transcribing the operon. The operon can also be activated by the HTH-type transcriptional regulator AppY, which activates the translation and synthesis of these proteins during growth phase deceleration. It can also stabilize RpoS if the bacteria is stressed. The operon can be inactivated by the binding of cAMP-activated global transcriptional regulator CRP (CAP). This complex is activated when cAMP levels are high in the cell, and binds to the promoter region, preventing RNA polymerase from transcribing the operon. The first two genes in the operon, appC and appB, encode the cytochrome bd-II oxidase subunits 1 and 2, which form a heterodimer. The third gene, appX, encodes a putative cytochrome bd-II ubiquinol oxidase subunit, which may be part of a bd-II oxidase trimer along with the products of appC and appB. The fourth gene, appA, produces phosphoanhydride phosphorylase, previously referred to as the pH 2.5 acid phosphatase. This enzyme removes a phosphate group from a molecule, and works optimally at a pH of 2.5. It also has its own promoter, and can be transcribed without the rest of the operon.

References
PMID 1658595, PMID 3038201, PMID 15576800, PMID 8905232, PMID 9278503, PMID 2168385, PMID 2537825, PMID 3295784, PMID 6280141, PMID 6280140, PMID 8475100, PMID 2690013, PMID 1437569